Increased, Cardiac stress
Key event 2239, AOP-Wiki

Level of organisation: Organ
Component: process Stress, Physiological (D013312), object heart (UBERON:0000948), action increased
Upstream events: Increased, Blood viscosity
Downstream events: Heart failure
Taxa (evidence): Animals (high)
Life stages: All life stages (high)
Sex: Unspecific (high)

Part of:
- Decreased Sodium/Potassium ATPase activity leads to Heart failure (AOP 539, as key event)

How it works:
Cardiac stress refers to increased work required by the heart due to increased physical activity or stressors.

How it is measured or detected:
Cardiac stress can be measured by increased blood pressure, increased heart rate, and decreased stroke volume.

Taxonomic applicability:
Life Stage: Applies to all life stages with developed heart; not specific to any life stage.
Sex: Applies to both males and females; not sex-specific.
Taxonomic: Present broadly in animals that have a heart.

References:
NOTE: Italics indicate edits from John Frisch September 2024